Pathway: pimeloyl-CoA biosynthesis
Organism: Staphylococcus aureus (strain MW2)

Class: Metabolic intermediate metabolism

Sub-pathway: pimeloyl-CoA from pimelate
Step 1 of 1: 6-carboxyhexanoate--CoA ligase, gene bioW (MW2346), UniProt Q8NV07, EC 6.2.1.14
  heptanedioate + ATP + CoA = 6-carboxyhexanoyl-CoA + AMP + diphosphate [RHEA:14781]
  Cofactors: Mg(2+)
  Evidence for the pathway: by sequence model
